Type: protein
Organism: Homo sapiens

Targets:
1. [this protein] up-regulates EGFR (indirect). PMID 20626350
2. [this protein] up-regulates the activity of APP by cleavage. PMID 9774383
3. [this protein] up-regulates the activity of AREG by cleavage. PMID 26284334
4. [this protein] up-regulates the activity of EREG by cleavage. PMID 26284334
5. [this protein] up-regulates the activity of HBEGF by cleavage. PMID 26284334
6. [this protein] up-regulates NOTCH (protein family) by cleavage. PMID 23729744, PMID 18344021
7. [this protein] up-regulates the activity of NOTCH (protein family) by cleavage. PMID 10882063
8. [this protein] up-regulates the activity of NOTCH1 by cleavage. PMID 10882063
9. [this protein] up-regulates the activity of TGFA by cleavage. PMID 26284334
10. [this protein] up-regulates the quantity of TNF by cleavage. PMID 9034190
11. [this protein] down-regulates the activity of GP1BA by cleavage at Val466. PMID 25297919
12. [this protein] down-regulates MUC1 by cleavage. PMID 12441351

Regulator: ADAM17
Identifier: P78536
Protein name: Disintegrin and metalloproteinase domain-containing protein 17